EC 3.5.1.100: (R)-amidase

Other names: R-amidase; R-stereospecific amidase
Class: Hydrolases (EC 3.-.-.-) > Acting on carbon-nitrogen bonds, other than peptide bonds (EC 3.5.-.-) > In linear amides (EC 3.5.1.-)
Reaction catalysed:
- (R)-piperazine-2-carboxamide + H2O = (R)-piperazine-2-carboxylate + NH4(+)
- beta-alaninamide + H2O = beta-alanine + NH4(+)
Rhea reactions: (R)-piperazine-2-carboxamide + H2O = (R)-piperazine-2-carboxylate + NH4(+) (RHEA:26542); beta-alaninamide + H2O = beta-alanine + NH4(+) (RHEA:26546); (3R)-piperidine-3-carboxamide + H2O = (3R)-piperidine-3-carboxylate + NH4(+) (RHEA:27574); (R)-N-tert-butylpiperazine-2-carboxamide + H2O = (R)-piperazine-2-carboxylate + tert-butylamine (RHEA:27578)
Comments:
- In addition (R)-piperidine-3-carboxamide is hydrolyzed to (R)-piperidine-3-carboxylic acid and NH3, and (R)-N-tert-butylpiperazine-2-carboxamide is hydrolyzed to (R)-piperazine-2-carboxylic acid and tert-butylamine with lower activity.
- The enzyme does not act on the other amide substrates which are hydrolyzed by EC 3.5.1.4 (amidase).

Swiss-Prot proteins (1 in 1 organisms):
- Pseudomonas sp: ramA (Q75SP7)
